# KH-CB19
Type: synthetic organic

Targets:
1. CDC like kinase 1 [CLK1] (inhibitor, inhibition, selective; pIC50 7.7; human; PMID 21276940)
2. CDC like kinase 3 [CLK3] (inhibitor, inhibition; pIC50 6.3; human; PMID 21276940)
3. dual specificity tyrosine phosphorylation regulated kinase 1A [DYRK1A] (inhibitor, inhibition; pIC50 7.3; human; PMID 21276940)